A KEGG ortholog group

Pathways:
Cell adhesion molecules (map04514)
IgSF CAM signaling (map04517)

Diseases:
Nasopharyngeal cancer (H00054)

Functional classification:
KEGG Orthology (KO) > Brite Hierarchies > Protein families: signaling and cellular processes > Cell adhesion molecules
Cell adhesion molecules > Immunoglobulin superfamily > Nectin family

This ortholog is cell adhesion molecule 1.
KEGG ortholog K06781
Symbol: CADM1, IGSF4, NECL2, TSLC1

Genes in model organisms:
Homo sapiens (human): CADM1
Mus musculus (house mouse): Cadm1
Rattus norvegicus (rat): Cadm1
Danio rerio (zebrafish): cadm1b, cadm1a

References:
Moiseeva EP et al. CADM1 isoforms differentially regulate human mast cell survival and homotypic adhesion. Cell Mol Life Sci 69:2751-64 (2012) doi:10.1007/s00018-012-0948-y
Irie K et al. Roles and modes of action of nectins in cell-cell adhesion. Semin Cell Dev Biol 15:643-56 (2004) doi:10.1016/j.semcdb.2004.09.002
Takai Y et al. Nectins and nectin-like molecules: roles in cell adhesion, migration, and polarization. Cancer Sci 94:655-67 (2003) doi:10.1111/j.1349-7006.2003.tb01499.x
